Lipid-A-disaccharide synthase (gene LPXB, UniProt Q5PD72, HMDBP13839)

Organism: Salmonella enterica subsp. enterica serovar Paratyphi A str. ATCC 9150
EC: 2.4.1.182
Specific function: Condensation of UDP-2,3-diacylglucosamine and 2,3-diacylglucosamine-1-phosphate to form lipid A disaccharide, a precursor of lipid A, a phosphorylated glycolipid that anchors the lipopolysaccharide to the outer membrane of the cell.
Domains: LpxB (PF02684)

Associated metabolites:
Lipopolysaccharide

Pathways:
lipid IV(A) biosynthesis; Lipopolysaccharide biosynthesis (map00540)

Gene Ontology:
Biological process: lipid A biosynthetic process
Molecular function: lipid-A-disaccharide synthase activity

References:
PMID 15531882